Organism: Rattus norvegicus
Assembly: Heterotrimer.

Components:
Col9a2 (UniProt D3ZNT5), 1 copy
Col9a3 (UniProt D3ZX71), 1 copy
Col9a1 (Collagen alpha-1(IX) chain (Fragment), UniProt P20850), 1 copy

Evidence: biological system reconstruction evidence based on orthology evidence used in manual assertion (ECO:0005544)
References: PMID 1916105, PMID 17876790

Complex: Collagen type IX trimer
Complex Portal accession: CPX-4103
Also called: Type IX collagen

Nonfibrillar collagen (FACIT) that associate to form a structure that links glycosaminoglycans to type II collagen fibrils. The molecules contain three functional regions. One region comprises one or two triple helical domains and serves for the interaction and adhesion of these molecules to the fibrils. A second region, comprising another triple helical domain, serves as a rigid arm that projects out of the fibril and a third region, which does not include triple helices and may serve for interaction with other matrix elements or with cells. The various triple helical domains are separated by short nontriple helical domains (NC domains). Type IX collagen is found in ECMs containing type II collagen as their main fibril-forming structure, such as hyaline cartilage and the vitreous body of the eye.

Properties: Triple-helices consisting of about 1000 amino acids per chain forming a coiled coil structure. Each polypeptide forms a left-handed helix in which every third residue, glycine, comes into the centre of the superhelix.

Gene Ontology: zinc ion binding (GO:0008270); extracellular matrix structural constituent conferring tensile strength (GO:0030020); collagen type IX trimer (GO:0005594)